madecassic acid
Mus musculus, Comparative Toxicogenomics Database, MeSH C001669

Effects on cell and tissue processes:
- [bisphenol S affects terpene metabolic process] which results in decreased abundance of madecassic acid, in Colon (PMID 38908815)
- [Metronidazole co-treated with Ampicillin co-treated with Neomycin] inhibits the reaction [[bisphenol S affects terpene metabolic process] which results in decreased abundance of madecassic acid], in Colon (PMID 38908815)
